Flowchart of the experiment and alterations in the behavior and pathology of the mice
Exercise suppresses apoptosis for alleviating Parkinson’s disease: effects on pathophysiological molecular pathways. Junfei Chen, et al. Front Aging Neurosci. 2026 Mar 27;18(NA). PMC13066316, F2

Flowchart of the experiment and alterations in the behavior and pathology of the mice. Exercise simultaneously engages three interconnected signaling pathways that converge to suppress neuronal apoptosis. AMPK/Sirt1/PGC-1α pathway (mitochondrial function): Exercise-induced energy stress activates AMPK, increasing Sirt1 activity and PGC-1α deacetylation. PGC-1α promotes mitochondrial biogenesis via TFAM, reducing cytochrome c release and p53-mediated apoptosis. TLR/MyD88/NF-κB pathway (neuroinflammation): Exercise suppresses TLR2/4 activation on microglia, inhibiting MyD88 recruitment and NF-κB nuclear translocation. This reduces pro-inflammatory cytokine production (TNF-α, IL-1β, IL-6) and subsequent death receptor activation. CaMKII/Beclin1/p62 pathway (autophagy): Exercise modulates CaMKII activity, promoting Beclin1-mediated autophagosome formation (LC3-II ↑) and autophagic flux (p62 ↓), enhancing clearance of damaged mitochondria and α-synuclein aggregates. Pathway crosstalk: AMPK directly phosphorylates ULK1 to initiate autophagy; Sirt1 deacetylates NF-κB subunits, dampening inflammation; inflammatory cytokines impair autophagic flux. Exercise creates a coordinated neuroprotective state by simultaneously engaging these pathways. Note: AMPK, AMP-activated protein kinase; Sirt1, sirtuin 1; PGC-1α, peroxisome proliferator-activated receptor γ coactivator-1α; TFAM, mitochondrial transcription factor A; TLR, Toll-like receptor; MyD88, myeloid differentiation factor 88; NF-κB, nuclear factor-κB; TNF-α, tumor necrosis factor-α; IL, interleukin; CaMKII, calcium/calmodulin-dependent protein kinase II; LC3-II, microtubule-associated protein 1 light chain 3II

Text mining of the figure suggests these Homo sapiens genes: SIRT1, MYD88, TFAM, TNF
